Niban3 mouse PMID:31412363
GO-CAM causal activity model. Organism: Mus musculus.
Gene products: Niban3

Activities in causal order:
1. activity of Niban3 [mutant phenotype: PMID 31412363]
   is causally upstream of or within B cell differentiation [mutant phenotype: PMID 31412363]
2. activity of Niban3 [mutant phenotype: PMID 31412363]
   is causally upstream of or within B cell activation [mutant phenotype: PMID 31412363]
3. activity of Niban3 [mutant phenotype: PMID 31412363]
   is causally upstream of or within step 4 (cell maturation) [mutant phenotype: PMID 31412363]
4. cell maturation
   occurs in: B cell [PMID 31412363]
5. activity of Niban3 [mutant phenotype: PMID 31412363]
   is causally upstream of or within step 6 (homeostasis of number of cells) [mutant phenotype: PMID 31412363]
6. homeostasis of number of cells
   occurs in: B cell [PMID 31412363]
7. activity of Niban3 [mutant phenotype: PMID 31412363]
   is causally upstream of or within protein phosphorylation [mutant phenotype: PMID 31412363]
8. activity of Niban3 [mutant phenotype: PMID 31412363]
   is causally upstream of or within step 9 (negative regulation of apoptotic process) [mutant phenotype: PMID 31412363]
9. negative regulation of apoptotic process
   occurs in: B cell [PMID 31412363]
10. activity of Niban3 [mutant phenotype: PMID 31412363]
   is causally upstream of or within B cell proliferation [mutant phenotype: PMID 31412363]
11. activity of Niban3 [mutant phenotype: PMID 31412363]
   is causally upstream of or within calcium ion import across plasma membrane [mutant phenotype: PMID 31412363]
12. activity of Niban3 [mutant phenotype: PMID 31412363]
   is causally upstream of or within humoral immune response [mutant phenotype: PMID 31412363]
13. activity of Niban3 [mutant phenotype: PMID 31412363]
   is causally upstream of or within B cell activation involved in immune response [mutant phenotype: PMID 31412363]
14. activity of Niban3 [mutant phenotype: PMID 31412363]
   is causally upstream of or within step 15 (cell growth) [mutant phenotype: PMID 31412363]
15. cell growth
   occurs in: B cell [PMID 31412363]
16. activity of Niban3 [mutant phenotype: PMID 31412363]
   is causally upstream of or within B cell homeostasis [mutant phenotype: PMID 31412363]